NEDD4L: pathway-derived functional interactions
Reactome functional interaction network. Organism: Homo sapiens.

NEDD4L acts on [activation] PPIA.
NEDD4L acts on [catalysis, same complex, shared input] UBE2A.
NEDD4L acts on [catalysis] SCNN1A, SCNN1B, SCNN1D, SCNN1G.
NEDD4L acts on and is acted on by [activation, catalysis, same complex, shared input] RPS27A, UBA52, UBB, UBC.
NEDD4L acts on and is acted on by [catalysis, shared input] BTRC, CCNF, CUL1, DTX3L, FBXL12, FBXL13, FBXL14, FBXL15, FBXL16, FBXL18, FBXL19, FBXL20, FBXL21P, FBXL22, FBXL3, FBXL4, FBXL5, FBXL7, FBXL8, FBXO10, FBXO11, FBXO15, FBXO17, FBXO2, FBXO21, FBXO22, FBXO27, FBXO30, FBXO31, FBXO32, FBXO4, FBXO40, FBXO41, FBXO44, FBXO6, FBXO7, FBXO9, FBXW10, FBXW11, FBXW12, FBXW2, FBXW4, FBXW5, FBXW7, FBXW8, FBXW9, HECTD2, HERC5, HERC6, HUWE1, LMO7, LONRF1, MIB2, MYLIP, RBBP6, RBCK1, RBX1, RLIM, RNF114, RNF115, RNF144B, RNF19A, RNF19B, RNF213, RNF217, SIAH1, SIAH2, SKP1, SKP2, SMURF2, SPSB1, TRIM21, TRIM36, TRIM69, TRIP12, UBR2, UNKL, WSB1, ZNRF1, ZNRF2.
NEDD4L is acted on by [activation] WNK1, WNK2, WNK3, WNK4.
NEDD4L is acted on by [expression control] TAL1.
NEDD4L is functionally linked, without direction, to [same complex, shared input] CHMP2A, CHMP2B, CHMP3, CHMP4A, CHMP4B, CHMP4C, CHMP5, CHMP6, CHMP7, MVB12A, MVB12B, NGF, NTRK1, PDCD6IP, SMAD2, SMAD3, SMAD4, SMAD7, STRAP, TGFB1, TGFBR1, TGFBR2, TSG101, UBAP1, VPS28, VPS37A, VPS37B, VPS37C, VPS37D, VPS4A, VPS4B, VTA1.
NEDD4L is functionally linked, without direction, to [same complex] RAF1, SGK1, SGK2, SGK3, TSC22D3.